NELFE (RD RNA binding protein)
Signalling relations curated in SPIKE. Organism: Homo sapiens.

- Member of: NELF complex (complex)
- Interacts with: VAMP3 (IP) [PMID 16169070]; YWHAG (Y2H) [PMID 17145710]; NELFB (Y2H) [PMID 14667819, 17145710]; NELFCD (IP) [PMID 17353931]; NCOR1 (IP) [PMID 14667819, 16713569]